An enzyme

Name of this enzyme: Deleted entry
EC 4.3.1.21
Class: Lyases > Carbon-nitrogen lyases > Ammonia-lyases

Comment:
Deleted entry: aminodeoxygluconate ammonia-lyase. Enzyme is identical to EC 4.3.1.9, glucosaminate ammonia-lyase

History:
EC 4.3.1.21 created 1965 as EC 4.2.1.26, transferred 2002 to EC 4.3.1.21, deleted 2004
